Aryl hydrocarbon receptor activation leading to early life stage mortality via sox9 repression induced cardiovascular toxicity
Adverse outcome pathway 456, AOP-Wiki. Short name: Ahr mediated early stage mortality via cardiovascular toxicity
OECD status: WPHA/WNT Endorsed

Abstract:
The Aryl Hydrocarbon Receptors (Ahrs) are evolutionarily conserved ligand-dependent transcription factors that are activated by structurally diverse endogenous compounds as well as environmental chemicals such as polycyclic aromatic hydrocarbons and halogenated aromatic hydrocarbons . Ahr activation leads to several transcriptional changes that can cause developmental toxicity resulting in mortality. Evidence was assembled and evaluated for a novel adverse outcome pathway (AOP) which describes how Ahr activation (molecular initiating event; MIE) can lead to early-stage mortality (adverse outcome; AO), via SOX9-mediated cardiovascular toxicity. Using a key event relationship (KER)-by-KER approach, we collected evidence using both a narrative search, and through systematic review based on detailed search terms. Weight of evidence for each KER was assessed to inform overall confidence of the AOP. The AOP links to previous descriptions of Ahr activation (ex: AOPs 21 and 150), and connect them to two novel key events (KEs), increase in slincR expression, a newly characterized long non-coding RNA with regulatory functions, and suppression of SOX9, a critical transcription factor implicated in chondrogenesis and cardiac development. In general, confidence levels for KERs ranged between medium and strong, with few inconsistencies, as well as several opportunities for future research identified. While majority of the KEs have only been demonstrated in zebrafish with 2,3,7,8-tetrachlorodibenzo-p-dioxin (TCDD) as an Ahr activator, evidence suggests that the two AOPs likely apply to most vertebrates, and many Ahr activating chemicals. Addition of the AOP into the AOP-Wiki helps expand the growing Ahr-related AOP network to nineteen individual AOPs, of which six are endorsed or in progress, and the remaining 13 relatively underdeveloped.

Events in order:
1. Molecular initiating event: Activation, AhR [molecular level]
2. Key event: dimerization, AHR/ARNT [molecular level]
3. Key event: Increase, slincR expression [molecular level]
4. Key event: Decrease, sox9 expression [molecular level]
5. Key event: Altered, Cardiovascular development/function [organ level]
6. Adverse outcome: Increase, Early Life Stage Mortality [individual level]

Causal links:
- Activation, AhR -> dimerization, AHR/ARNT (adjacent, evidence high, quantitative understanding moderate)
- dimerization, AHR/ARNT -> Increase, slincR expression (adjacent, evidence moderate, quantitative understanding moderate)
- Increase, slincR expression -> Decrease, sox9 expression (adjacent, evidence moderate, quantitative understanding moderate)
- Decrease, sox9 expression -> Altered, Cardiovascular development/function (adjacent, evidence moderate, quantitative understanding moderate)
- Altered, Cardiovascular development/function -> Increase, Early Life Stage Mortality (adjacent, evidence high, quantitative understanding low)
- Activation, AhR -> Decrease, sox9 expression (non-adjacent, evidence high, quantitative understanding low)
- Activation, AhR -> Increase, Early Life Stage Mortality (non-adjacent, evidence high, quantitative understanding moderate)
- Activation, AhR -> Altered, Cardiovascular development/function (non-adjacent, evidence high, quantitative understanding low)
- Increase, slincR expression -> Altered, Cardiovascular development/function (non-adjacent, evidence moderate, quantitative understanding moderate)

Prototypical stressors: 2,3,7,8-tetrachlorodibenzo-p-dioxin (TCDD)

Taxa (evidence): zebrafish (high), mouse (low), human (low), chicken (low)
Life stages: Embryo (high), Development (high)
Sex: Unspecific (high)

Background:
<<<<<The key events (KEs) associated with AOPs 455 and 456 are predominantly similar, with the exception of KE4 in each AOP. KE4 in AOP 455 is designated an AO and is Event 1559: “Facial cartilage structures are reduced in size and morphologically distorted”, and KE4 in AOP 456 is Event 317: “Altered, Cardiovascular development/function.” While AOP 456 may be of higher biologically relevance, both AOPs are ecologically important and contribute significantly to the growing network of AOPs beginning with the activation of the Aryl hydrocarbon receptor (Ahr). Since both AOPs have several overlapping KEs, some redundant text is to be expected in the individual AOP-Wiki pages.>>>>>
The Aryl Hydrocarbon Receptor (Ahrs) are evolutionarily conserved ligand-dependent transcription factors that can be activated by a wide range of structurally diverse compounds (Denison and Nagy 2003; Hahn et al. 2017). The Ahrs have critical physiological roles in normal development of both vertebrates and invertebrates, and several endogenous Ahr ligands, such as retinoic acid and metabolites of tryptophan, have been identified (Esteban et al. 2021; Nguyen and Bradfield 2008). In addition, Ahr activation by environmental pollutants including halogenated aromatic hydrocarbons (HAHs), polycyclic aromatic hydrocarbons (PAHs), and polychlorinated biphenyls (PCBs) can lead to a variety of adverse health effects, such as dysfunction to the immune, reproductive, and cardiovascular systems (Hansen et al. 2014; Hernandez-Ochoa et al. 2009; Stevens et al. 2009; Zhang 2011), as well as improper development and neurobehavior (Garcia et al. 2018a). Ahr activation is also associated with tumor promotion and carcinogenesis (Safe et al. 2013). Several studies in model organisms such as zebrafish and rodents have shown that Ahr-deficient animals in gene knock-out studies have either diminished or no harmful effects from exposure to Ahr activating environmental pollutants (Fernandez-Salguero et al. 1996; Garcia et al. 2018a; Goodale et al. 2015; Harrill et al. 2016), highlighting the significance of the receptors in mediating toxicity of Ahr-active chemicals.
2,3,7,8-Tetrachlorodibenzo-p-dioxin (TCDD), a bioaccumulative and highly toxic HAH, is typically used as the prototypical molecular probe to investigate Ahr-related outcomes and is thus one of the most thoroughly investigated of the known Ahr agonists. One notable difference between dioxins such as TCDD, and labile PAHs for example, is that TCDD exposure leads to prolonged and continuous receptor activation, which is different from PAH-induced transient receptor activation that is generally considered an adaptive response. However, significant dioxin-like toxicity, including generation of oxidative stress, has been demonstrated in several organisms exposed to PAHs. Toxicity is generally attributed to the generation of harmful reactive metabolites, or from environmentally relevant chronic PAH exposures that can induce sustained Ahr activation (Billiard et al. 1999). Further, any differences in Ahr-dependent toxicity among species is likely because of the presence of multiple Ahr isoforms, in combination with their differential binding affinities to a specific chemical (Doering et al. 2013; Doering et al. 2018; Karchner et al. 2006). Regardless, it is widely accepted that upon activation of the Ahrs, a cascade of complex molecular events ensues, leading to crosstalk signaling and pathophysiological effects. While several possible lesser-understood signaling pathways exist (Sondermann et al. 2023; Wright et al. 2017), the most widely described and major signaling route is the canonical Ahr signaling pathway.
Canonical Ahr signaling involves the conversion of the inactive Ahr, which is present in the cytoplasm, to its active form that can translocate to the nucleus and dimerize with the Ahr nuclear translocator (ARNT) (Wright et al. 2017). The Ahr-ARNT heterodimer can consequently regulate transcription of several downstream genes either indirectly, or directly, which is the case for the cytochrome P450s (CYPs) that are induced via the direct binding of the heterodimer to the aryl hydrocarbon response elements (Ahres, or XREs or DREs) (Lo and Matthews 2012). To help organize the complexity of the concurrent regulation of 1000s of genes by the Ahr signaling pathway, as well as consequent toxicity effects, scientists have begun to organize existing evidence in the form of Adverse Outcome Pathways (AOPs) (Ankley et al. 2010) and AOP networks (Knapen et al. 2018). There are currently nineteen Ahr-related AOPs in the AOP-Wiki (as of April 10th, 2023; aopwiki.org), with six AOPs included in The Organization for Economic Co-operation and Development’s (OECD) Work Plan that are open for comments, and the remaining 13 relatively under developed. With the rapid rate at which new research on Ahr-mediated toxicity is being conducted, there is still extensive scope for assembly of existing and novel biological data into actionable knowledge that can support decision-making around Ahr-related environmental effects and disease outcomes.
Besides being highly relevant and important toxicity phenotypes in both humans and other vertebrates, both craniofacial malformations and cardiovascular toxicity are easily observable and measurable in zebrafish, and have been identified upon exposure to various Ahr activating environmental chemicals (Antkiewicz et al. 2005; Henry et al. 1997; Li et al. 2014). Importantly, developing zebrafish exposed to TCDD have severe heart and vasculature malformations, in addition to jaw structure impairments that occur secondarily to inhibited chondrogenesis (Carney et al. 2006). One of the genes whose expression is most reduced in the jaw upon TCDD exposure in zebrafish is sox9b, sry-box containing gene 9b (Xiong et al. 2008). This gene, one of two zebrafish paralogs of the SOX9 gene, is a critical transcription factor that has been implicated in several processes including chondrogenesis and cardiac development, in addition to skeletal development, male gonad genesis, and cancer progression (Lefebvre and Dvir-Ginzberg 2017; Panda et al. 2021). Based on current knowledge, primarily from developmental zebrafish studies, it is apparent that there are strong relationships between Ahr, SOX9, and craniofacial (AOP 455) or cardiovascular (AOP 456) malformations that can be causally linked in an AOP network.
The two AOPs also provide weight of evidence for the inclusion of a novel long non-coding RNA (lncRNA) as a key event. LncRNAs are transcripts longer than 200 nucleotides that do not encode functional proteins, but have their own promoters and the ability to be processed (spliced and polyadenylated) similar to mRNAs (Mattick et al. 2023). The nature of lncRNAs is such that they have diverse functions and can regulate gene expression at multiple levels, including by interacting with DNA, RNA, proteins, and altering transcription of both neighboring and distant genes (Statello et al. 2021). Importantly, there is growing recognition for the link between exposure to chemicals, differential expression profiles of lncRNAs, and consequent toxicity (Dempsey and Cui 2017). Specific to the proposed AOPs, evidence suggests an important role for the recently discovered lncRNA, “sox9b long intergenic non-coding RNA” (slincR) in the Ahr signaling toxicity pathway via its interaction with the transcription factor, SOX9 (Garcia et al. 2017). Thus, the ability of SOX9 to interact with Ahr signaling, paired with its functional versatility, implicates it as a critical player in the Ahr toxicity pathway, by mediating disruptions to both craniofacial and cardiovascular development.

Development strategy:
A so called “KER-by-KER” approach (Svingen et al. 2021) was leveraged to gather different lines of evidence to support the two proposed AOPs. This basically describes a process in which evidence gathering is focused on the relationship between a specific pair of key events. Search terms relevant to the biological effects described in those events are employed, typically without regard for whether the stressors or experimental manipulations involved in the associated studies have relevance to the AOP as a whole. Such an approach can help keep focus on modular description of events and relationships in the AOP-Wiki (Villeneuve et al. 2014), and can serve as an effective way to approach collaborative AOP development. Both supporting and contradicting evidence was collected for the KERs and classified as evidence for “essentiality”, that is the upstream event must occur for the downstream event to happen (unless triggered via another intersecting pathway), “biological plausibility” of each KER, or “empirical evidence” supporting or negating each KER (Becker et al. 2015). The tools and sources utilized to assemble literature were dependent on the extent of information already included in the AOP-Wiki, and in general, weight of evidence was considered for both adjacent and non-adjacent KERs (Aop developers' handbook 2022). Of the seven adjacent KERs between the two AOPs, two have already been well-described and reviewed in the AOP-Wiki and will not be discussed in this report. These relationships are KER1 (Relationship 972: Activation, AhR leads to dimerization, AHR/ARNT) and KER5 of AOP 456 (Relationship 1567: Altered, Cardiovascular development/function leads to Increase, Early Life Stage Mortality). Additionally, evidence supporting the non-adjacent KER, Activation, AhR leads to Increase, Early Life Stage Mortality (Relationship 984) has also already been included in the AOP-Wiki, and provides strong support for the relationship between the molecular initiating event and the adverse outcome for both proposed AOPs.
Between the two novel AOPs developed as part of this work, we introduce and describe a total of four new KERs in the AOP-Wiki that include “Increase, slincR expression” as either the upstream or the downstream key event: KER2 (Relationship 2683: dimerization, AHR/ARNT leads to Increase, slincR expression) and KER3 (Relationship 2684: Increase, slincR expression leads to Decrease, sox9 expression), as well as the non-adjacent KERs, Relationship 2690: Increase, slincR expression leads to Smaller and morphologically distorted facial cartilage structures (AOP 455), and Relationship 2727: Increase, slincR expression leads to Altered, Cardiovascular development/function (AOP 456). Present literature on slincR is relatively limited, therefore evidence pertaining to these four KERs was gathered primarily from two zebrafish studies that discovered and characterized slincR (Garcia et al. 2017; Garcia et al. 2018b). Additional supporting evidence for the regulatory role of lncRNAs and the complexity of the molecular signaling pathways leading up to the malformations, was obtained from the reference lists from the two Garcia studies, and other relevant literature associated with lncRNAs.
Of the three remaining adjacent KERs, evidence for Relationship 2686: Smaller and morphologically distorted facial cartilage structures leads to Increase, Early Life Stage Mortality (AOP 455) was gathered from literature already identified from other literature searches, as well as upon request from known experts in the field. Evidence for the two relationships that include “Decrease, sox9 expression” as a key event, Relationship 2685: Decrease, sox9 expression leads to Smaller and morphologically distorted facial cartilage structures (AOP 455) and Relationship 2691: Decrease, sox9 expression leads to Altered, Cardiovascular development/function (AOP 456) were gathered using a systematic literature search. Evidence collection for the non-adjacent KERs, Relationship 2688: Activation, AhR leads to Decrease, sox9 expression, Relationship 2689: Activation, AhR leads to Smaller and morphologically distorted facial cartilage structures, and Relationship 2765: Activation, AhR leads to Altered, Cardiovascular development/function were all addressed in a similar manner.
We used Abstract Sifter (version 7) (Baker et al. 2017) to systematically collect evidence for three non-adjacent KERS, and the two adjacent KERs pertaining to SOX9 repression. The Microsoft Excel-based application enhances the existing functions of PubMed searches. Search terms for each of the KERs were used to identify a list of potentially relevant sources. Results were filtered via manual review based on the information in the titles and abstracts, such as relevant in vitro platforms, life-stage and toxicity endpoints measured, and the scientific context of the search results compared to that of the two AOPs. Non-relevant studies were excluded from further analysis. Our literature search methodology included two main drawbacks: 1. While our broad search terms captured several potentially relevant articles, there was a possibility of missing out on studies that did not, for example, include “AHR” or “aryl” in their abstracts, but were investigating one or more of the relevant KEs in this report using a known Ahr activator as the chemical. 2. Our search results were restricted to literature within PubMed, and thus did not capture studies outside of this database unless we happened to include them from reference lists of the selected manuscripts. Once literature from the search results was filtered, an evidence table organized in a manner that facilitates evaluation of Bradford Hill considerations such as dose-response concordance, temporal concordance, and incidence concordance (i.e., a concordance table; (Aop developers' handbook 2022; Becker et al. 2015) was built for each of the KERs 2685, 2691, 2688, 2689, and 2765 evaluating and classifying the experiments in the results based on the type of evidence they provide. The concordance tables can be found in the respective KER pages. Occasionally, additional references that were not present in the initial results’ lists were included from the references cited in studies identified via the original search. Of note, information present in the concordance tables is not comprehensive, and instead, is a summary of the relevant results obtained from our AbstractSifter searches and filters.

Evidence for chemical initiation (Activation, AhR):
The AHR can be activated by several structurally diverse chemicals, but binds preferentially to planar halogenated aromatic hydrocarbons and polycyclic aromatic hydrocarbons. Dioxin-like compounds (DLCs), which include polychlorinated dibenzo-p-dioxins (PCDDs), polychlorinated dibenzofurans (PCDFs) and certain polychlorinated biphenyls (PCBs), are among the most potent AHR ligands[38]. Only a subset of PCDD, PCDF and PCB congeners has been shown to bind to the AHR and cause toxic effects to those elicited by TCDD. Until recently, TCDD was considered to be the most potent DLC in birds[39]; however, recent reports indicate that 2,3,4,7,8-pentachlorodibenzofuran (PeCDF) is more potent than TCDD in some species of birds.[40][13][41][21][42][43] When screened for their ability to induce aryl hydrocarbon hydroxylase (AHH) activity, dioxins with chlorine atoms at a minimum of three out of the four lateral ring positions, and with at least one non-chlorinated ring position are the most active[44]. Of the dioxin-like PCBs, non-ortho congeners are the most toxicologically active, while mono-ortho PCBs are generally less potent[45][9]. Chlorine substitution at ortho positions increases the energetic costs of assuming the coplanar conformation required for binding to the AHR [45]. Thus, a smaller proportion of mono-ortho PCB molecules are able to bind to the AHR and elicit toxic effects, resulting in reduced potency of these congeners. Other PCB congeners, such as di-ortho substituted PCBs, are very weak AHR agonists and do not likely contribute to dioxin-like effects [9].
- Contrary to studies of birds and mammals, even the most potent mono-ortho PCBs bind to AhRs of fishes with very low affinity, if at all (Abnet et al 1999; Doering et al 2014; 2015; Eisner et al 2016; Van den Berg et al 1998).
The role of the AHR in mediating the toxic effects of planar hydrophobic contaminants has been well studied, however the endogenous role of the AHR is less clear [1]. Some endogenous and natural substances, including prostaglandin PGG2 and the tryptophan derivatives indole-3-carbinol, 6-formylindolo[3,2-b]carbazole (FICZ) and kynurenic acid can bind to and activate the AHR. [6][46][47][48][49] The AHR is thought to have important endogenous roles in reproduction, liver and heart development, cardiovascular function, immune function and cell cycle regulation [50][38][51][52][53][54][46][55][56][57] and activation of the AHR by DLCs may therefore adversely affect these processes.

Regulatory relevance (Increase, Early Life Stage Mortality):
Poor early life stage survival is an endpoint of major relevance to environmental regulators, as it is likely to lead to population decline. Early-life stage, acute and chronic test guidelines have been established by the Organisation for Economic Co-operation and Development (OECD), U.S. Environmental Protection Agency (EPA) and Environment and Climate Change Canada (ECCC), and are currently used in risk assessments to set limits for safe exposures. Aquatic test guidlines are most prevalent and include OECD210, OECD229, EPA850.1400 and ECCC EPS 1/RM/28 for fish and OECD241 for frogs.

Overall assessment:
See details below.

Domain of applicability:
Life Stage and Sex
The relationships between Ahr, Arnt, slincR and sox9b, and cardiac and craniofacial malformations have been well established in developing zebrafish, specifically as embryos, and thus sex is not a relevant parameter.
Taxonomic
Evidence gathered suggests that the domain of applicability covers most vertebrates, from fish to humans and other wildlife. It is important to highlight that while all the relationships within the AOP have been observed definitively in one species (Danio rerio), there is strong evidence for specific KERs in species other than zebrafish. For example, Ahr’s evolutionarily conserved role as a master regulator of toxicity of several environmental pollutants has been shown in animals including fish, birds, rodents, and humans (Hahn et al. 2017). Another example is SOX9’s highly conserved role as a critical transcriptional factor in craniofacial and cardiac development in animals such as fish, rodents, and amphibians (Garside et al. 2015; Lee and Saint-Jeannet 2011). While there is strong evidence for Ahr activation leading to sox9b repression in developing zebrafish, this relationship has been identified in other fish species such as white sturgeon and Atlantic salmon (Doering et al. 2016; Olufsen and Arukwe 2011). Additionally, while slincR has only been described in zebrafish so far, it is worth noting that putative mammalian orthologs have been identified (Garcia et al. 2018b), increasing the possibility that the zebrafish-specific results can be translated to other organisms. Cardiovascular toxicity is a significant complication when different vertebrates are exposed to Ahr-dependent chemicals such as TCDD and many PAHs. This cardiotoxicity can consequently lead to edema and embryonic death in both fish and birds (Elonen et al. 1998; Heid et al. 2001), suggesting the broad relevance of the cellular and molecular events between Ahr activation and defects to the cardiovascular system. Thus, the different lines of evidence suggest that the taxonomic domain of applicability for the two proposed AOPs can likely cover most vertebrates.

Essentiality of the key events:
Direct evidence for the essentiality of several of the key events in the AOP has been provided by gene modification and knockout studies of the Ahr, slincR, and sox9b (one of two orthologs of SOX9) genes in zebrafish. Highlights of the most important studies are provided here:
Event ID | Key Event | Evidence | Essentiality/Assessment
18 | Activation, AhR | Strong | Several studies in model organisms such as zebrafish and rodents have shown that Ahr-deficient animals in gene knock-out studies have either diminished or completely nonexistent harmful effects of both TCDD and several PAHs, including cardiovascular toxicity (Fernandez-Salguero et al. 1996; Garcia et al. 2018a; Goodale et al. 2015; Harrill et al. 2016). Ahr2 knock-out in zebrafish with 1ng/mL TCDD exposure had significantly diminished slincR expression at 48 hpf (Garcia et al. 2017). Ahr2 knockout zebrafish with 1ng/mL TCDD exposure did not have significantly reduced sox9b expression at 48 hpf (Garcia et al. 2018a).
944 | Dimerization, AHR/ARNT | Strong | Canonical Ahr signaling involves the conversion of the inactive Ahr, which is present in the cytoplasm, to its active form that can translocate to the nucleus and dimerize with the Ahr nuclear translocator (ARNT) (Wright et al. 2017). Evidence suggests that the Ahr/ARNT heterodimer can consequently regulate gene expression within the Ahr signaling cascade.
2021 | Increase, slincR expression | Strong | When slincR expression is knocked down using a morpholino, normal sox9b expression levels and spatial pattern are altered during zebrafish development (Garcia et al. 2017). Specifically, in slincR morphants exposed to DMSO or TCDD, sox9b expression was significantly higher than in control morphant zebrafish. When slincR expression is knocked down using a morpholino, several downstream target genes of sox9b, such as, notch3, adamts3, fabp2, sfrp2, and fgfr3 were altered in their gene expression compared to control morphants (Garcia et al. 2017). slincR zebrafish morphants have a significantly lower percent incididence of blood hemorrhaging at 48 hpf (Garcia et al. 2018b), suggesting slincR’s role in cardiovascular functional toxicity caused due to TCDD exposure.
2020 | Decrease, sox9 expression | Strong | Sox9b expression inhibited by a dominant negative specifically in the cardiomyocytes resulted in significant alterations to cardiovascular function (end diastolic volume, decrease in stroke volume, ejection fraction, and cardiac output were all altered) (Gawdzik et al. 2018). Additionally, epicardium formation was disrupted as well. The study also highlighted the significant decrease of expression of several cardiac development genes sych as nkx2.5, nkx2.7, myl7, and c-fos. Sox9b morpholino knockdown in zebrafish led to several structural and functional deformities including pericardial edema, elongated heart, and reduced blood circulation (Hofsteen et al. 2013). Mutations in the sox9 gene locus as well as in the gene regulatory region in humans have been associated with chronic and congenital heart diseases (Gong et al. 2022; Sanchez-Castro et al. 2013). Multiple studies investigating the impact of the loss of sox9 in mice, including one conditional inactivation study in endothelial cells and another using cre-lox generated sox9 mutants, show the significant effects on cardiovascular development and functioning in the absence of sox9 (Akiyama et al. 2004; Lincoln et al. 2007).
317 | Altered, Cardiovascular development/function | Strong | Cardiovascular toxicity has been shown to cause early life stage mortality. This relationship has been discussed in depth in AOP 21 (aopwiki.org/aops/21) (peer-reviewed and endorsed).
947 | Increase, Early Life Stage Mortality | N/A | This is the terminal key event in the AOP and hence its essentiality for downstream events cannot be evaluated.

Weight of evidence:
Biological Plausibility
- Ahr – strong : Strongest Biological Plausibility evidence for AOPs 455 and 456 comes from our extensive understanding of the Ahr signaling pathway in multiple different organisms. The functional roles of Ahr and its binding partners, including ARNT, have been well-studied (Fujii-Kuriyama and Kawajiri 2010), and it is well known that the Ahr signaling pathway mediates a variety of physiological and toxicological functions (Larigot et al. 2018).
- slincR and sox9 – strong: Strong evidence for the Biological Plausibility of slincR having a role in AOPs 455 and 456 comes from the nature of lncRNAs which is such that they have diverse functions and can regulate gene expression at multiple levels, including by interacting with DNA, RNA, proteins, and altering transcription of both neighboring and distant genes (Statello et al. 2021). Additionally, slincR (in situ hybridization) and sox9b (immunohistochemistry for sox9b-eGFP) are expressed in adjacent and overlapping tissues through multiple stages of zebrafish development, such as in the eye, otic vesicle, and in the lower jaw (Garcia et al. 2017) providing one line of evidence for slincR being able to regulate sox9b gene expression. Further, a capture hybridization analysis of RNA targets (CHART) experiment in both DMSO- and TCDD-exposed 48 hpf zebrafish identified enrichment of slincR in the 5’UTR of the sox9b locus (Garcia et al. 2018b) pointing to possible interaction between slincR and sox9b.
- slincR and cardiovascular development - strong: Individual zebrafish exposures to the PAHs, retene, dibenzo[a,h]pyrene, and dibenzo[a,i]pyrene cause cyp1a vascular expression as well as a significant induction of slincR at 48 hours post fertilization (hpf) (Garcia et al. 2018b; Geier et al. 2018), suggesting the possibility of slincR involved in some aspect of cardiovascular function. Knockdown of slincR expression in developing zebrafish, alters expression of sox9b, as well as certain downstream targets of sox9, such as notch3, adamts3, fabp2, sfrp2, and fgfr3 (Garcia et al. 2017). These are different lines of Biological Plausibility evidence for slincR being a mediator between Ahr activation and craniofacial/cartilage malformations.
- Sox9 and cardiovascular development - strong: Strong Biological Plausibility evidence for sox9’s role in cardiovascular dysfunction comes from one study where zebrafish exposed to 1ng/mL TCDD had significantly reduced sox9b expression in the heart of the developing animals (Hofsteen et al. 2013). Backing up this evidence, several studies in different organisms including rodents, chicken, frog, and fish have identified both sox9 mRNA and protein spatiotemporal expression in the developing hearts (please see KER page 2691 for references). In addition, a chip-seq experiment showed that the sox9 protein has been found to interact with the genomic regions of proliferation genes as well as important transcription factors involved in mouse heart development (Garside et al. 2015), making it conceivable that the loss of sox9 can have a significant impact on cardiovascular development.
- Cardiovascular dysfunction and early-stage mortality - strong: Biological plausibility of this KER is considered high because the relationship between cardiovascular toxicity and early mortality has been demonstrated in several species including fish and birds (Kopf and Walker 2009). Note that this KER is already included in the AOP-Wiki as part of AOP 21 (peer-reviewed and endorsed; (Doering et al. 2019) with abundant evidence listed.
Dose Concordance
- Ahr activation leading to early life stage mortality has been well-studied. The KER page (https://aopwiki.org/relationships/984) has examples in difference species for empirical evidence for this relationship.
- Strongest evidence for dose concordance between Ahr activation, slincR induction, and sox9 repression comes from a developing zebrafish study that utilized TCDD as the Ahr activating chemical. The concentration-response experiment showed that cyp1a (biomarker for Ahr activation) and slincR expression increased in parallel as TCDD exposure concentration increased, and that cyp1a and slincR are induced at TCDD exposure concentrations lower than concentrations at which sox9b is repressed (Garcia et al. 2018b).
- Both cyp1a and slincR were significantly induced starting at 0.0625 ng/mL TCDD exposure.
- Significant cyp1a (~log2FC = 6) and slincR (~log2FC = 2) inductions were detected at 0.0625 ng/mL TCDD, while significant sox9b repression (~log2FC = -1) was detected only at 0.5ng/mL TCDD.
- (Garcia et al. 2018b) also showed that with increasing concentrations of TCDD, the severity of overall developmental malformations, including pericardial edema (indicator of potential cardiotoxicity) and jaw malformations increased.
- Strong dose concordance has been determined between cardiovascular malformations and early life stage mortality (please see KER page: https://aopwiki.org/relationships/1567), however, to the best of out knowledge, no systematic effort has been performed to identify “dose concordance” evidence for the KER between craniofacial malformations and early life stage mortality.
Uncertainties, inconsistencies, data gaps
While we have listed out various possible uncertainties, inconsistencies, and data gaps in the respective KER pages, here we highlight the most important ones:
- One possible inconsistency in the literature is that not all ARNT isoforms in a particular species (for example, zebrafish) are important for mediating in vivo toxicity (Prasch et al. 2004), and future research could help clarify the relative influence of the different Ahr binding partners. The most well-studied Ahr binding partner is ARNT and it does appear to be important for TCDD toxicity – hence it is included as a KE in AOPs 455 and 456.
- While the relationships in AOPs 455 and 456 have been definitively shown with TCDD as the activating chemical, future research must investigate the KERs with other Ahr activators, such as PAHs and other HAHs. Similarly, future research in organisms other than zebrafish, will add significantly to the weight of evidence for AOPs 455 and 456.
- One inconsistency comes from a study exposing 16 individual PAHs to developing zebrafish where none were associated with a significant decrease in sox9b expression, despite six inducing both cyp1a and slincR expression (Garcia et al. 2018b). It is possible that the PAHs that are rapidly metabolized (unlike TCDD) induce different gene expression changes upon Ahr activation, or that the slincR/sox9b gene expression alterations are tissue-specific and are thus unable to be resolved consistently in whole animal transcriptomic studies.
- Morpholino knockdown of sox9b in zebrafish led to a significant increase in slincR expression suggesting that slincR and sox9b may share overlapping regulatory networks that is not fully understood (Garcia et al., 2018).
- We note that slincR is not the only mechanism of regulation of sox9. Other studies have found evidence for different regulatory mechanisms of sox9, but the circumstances under which different pathways are turned on is still unknown (Dash et al., 2021; Fu et al., 2018). Thus we highlight that in the contact of AOPs 455 and 456, induction of slincR expression is likely a better biomarker of the AOP compared to reduction of sox9 expression.
- Impact of absence of slincR has only been studied with morpholino knockdown experiments (Garcia et al., 2017; Garcia et al., 2018), which have two relevant drawbacks: 1. Inability to maintain slincR repression by 72 hpf since morpholinos are transient in nature, and 2. Incomplete functional knockout which prevents us from understanding the true impact of the absence of slincR. Future studies using CRISPR-Cas-generated knockout lines, for example, will help overcome both limitations.
- Worth noting that not all chemicals that induce developmental cardiovascular toxicity induce sox9 expression. For example, developmental zebrafish exposed to the fungicide, procymidone, significantly increased sox9b expression despite the fish having significant pericardial edema (Wu et al., 2018).
- One study investigated sox9b expression (on a microarray) in heart tissue from zebrafish exposed to 1ng/mL TCDD and did not detect sox9b repression, despite the same study identifying sox9b repression in the zebrafish jaws (Xiong et al. 2008). The resolution of the microarray experiment might not have been good enough to detect sox9b repression which has been identified in other studies (Hofsteen et al., 2013).

Known modulating factors:
Modulating Factor (MF) | Influence or Outcome | KER(s) involved
| |

Quantitative considerations:
Strongest quantitative understanding for the AOPs 455 and 456 is between the MIE (Activation, Ahr) and the AO (Increase, Early Life Stage Mortality) and is described in detail in the KER page (Event 984; https://aopwiki.org/relationships/984). Additionally, for the halogenated aromatic hydrocarbons (HAHs), we have a moderate quantitative understanding of the binding affinity of the different chemicals to the Ahr which partially led to the widespread use of the toxic equivalency factor (TEF) concept for humans, fish, and other wildlife risk assessment (Van den Berg et al. 1998). On the other hand, models that currently exist for chemicals such as the polycyclic aromatic hydrocarbons (PAHs) are often considered oversimplified due to the possible differences in receptor binding affinity and consequent differential metabolism and toxicity (Billiard et al. 2008). Nevertheless, we highlight that TCDD has been identified as the prototypical stressor for both AOPs 455 and 456, and the TEF concept could be leveraged to determine total toxic equivalencies (TEQs) for dioxin-like chemicals based on the known concentrations at which TCDD can induce different key events of the AOPs.
The presence of two measurable gene expression events (SOX9 and slincR) as well as easily observable zebrafish toxicity phenotypes in AOPs 455 and 456 has given opportunity for the beginning of our quantitative understanding of the pathways. Garcia et al (Garcia et al. 2018b) conducted a TCDD concentration-response experiment (0 – 1.0 ng/mL) in developing zebrafish and determined that after just 1 h of exposure at 6 hpf, the number of zebrafish with malformations in the developing jaw and pericardial edema was statistically significant at 0.25 ng/mL TCDD. The study also measured cyp1a, slincR, and sox9b expression, and showed significant cyp1a (a measure of Ahr activation) and slincR induction from 0.0625 ng/mL, and a trend for sox9b repression from 0.125 ng/mL which was significant from 0.5 ng/mL TCDD exposure compared to the DMSO vehicle control. Additionally, slincR morpholino knockdown which reduced slincR expression by 98% in control animals, and by 81% in TCDD-exposed zebrafish compared to their respective control morphants (Garcia et al. 2017) significantly altered sox9b spatial and quantitative expression (Garcia et al. 2017), as well as had impacts on both craniofacial development and the cardiovascular system of developing zebrafish (Garcia et al. 2018b). While this preliminary quantitative understanding between several of the relationships in the two AOPs is not available for other chemicals, taxonomic groups, or species, the TEF concept is still the most plausible and feasible method of risk assessment for dioxin-like chemicals even if they have broad species-specific responsiveness (Van den Berg et al. 1998).

Potential applications:
With the diversity of ligands that bind and activate the Ahrs, and the variety of biological and toxicological functions these receptors are involved in, AOPs describing different aspects of the Ahr signaling pathway could provide immense potential for cross-chemical and cross-taxa extrapolations. Additionally, the AOP networks can help prioritize the most relevant mechanistic data for regulatory decision making, while also identifying critical knowledge gaps for future research. Several in vitro and in silico assays are being leveraged to identify chemical structures that activate the Ahr (Larsson et al. 2018). A deeper understanding of the mechanisms of toxicity endpoints can not only help illuminate the specific conditions under which malformations might occur, but it can also provide phenotypic-specific genetic biomarkers, such as slincR and SOX9 as well as VEGF and COX2. These can be easily measured in short-term in vivo exposures as evidence for progression along an Ahr-mediated adverse outcome pathway. As such, both the current AOPs and the broader AOP network can support tiered and hypothesis directed testing strategies based on in vitro or in silico screening results. From an environmental monitoring standpoint, the novel AOPs provide one or more reliable effects-based indicators (ex: slincR or SOX9) that could serve as early warning signs before the onset of deformities or mortality. Assuming the biomarkers are conserved across species, which is likely the case for slincR and SOX9, gene expression measurements could also be used for predicting toxicant responses across a broad diversity of phylogenetic groups. Overall, the two proposed AOPs have the potential to: 1. Expand on the Ahr-related AOP network to gain a more comprehensive view of Ahr-related processes to support regulatory decisions, and 2. Integrate in vivo measures of gene expression response into the risk assessment paradigm for Ahr activating pollutants to enable extrapolations across both chemicals and taxa, while also identifying key differences between them.

References:
Akiyama H, Chaboissier MC, Behringer RR, Rowitch DH, Schedl A, Epstein JA, de Crombrugghe B. 2004. Essential role of sox9 in the pathway that controls formation of cardiac valves and septa. Proc Natl Acad Sci U S A. 101(17):6502-6507.
Ankley GT, Bennett RS, Erickson RJ, Hoff DJ, Hornung MW, Johnson RD, Mount DR, Nichols JW, Russom CL, Schmieder PK et al. 2010. Adverse outcome pathways: A conceptual framework to support ecotoxicology research and risk assessment. Environ Toxicol Chem. 29(3):730-741.
Antkiewicz DS, Burns CG, Carney SA, Peterson RE, Heideman W. 2005. Heart malformation is an early response to tcdd in embryonic zebrafish. Toxicological Sciences. 84(2):368-377.
Aop developers' handbook. 2022.
Baker N, Knudsen T, Williams A. 2017. Abstract sifter: A comprehensive front-end system to pubmed. F1000Res. 6.
Becker RA, Ankley GT, Edwards SW, Kennedy SW, Linkov I, Meek B, Sachana M, Segner H, Van Der Burg B, Villeneuve DL et al. 2015. Increasing scientific confidence in adverse outcome pathways: Application of tailored bradford-hill considerations for evaluating weight of evidence. Regul Toxicol Pharmacol. 72(3):514-537.
Billiard SM, Meyer JN, Wassenberg DM, Hodson PV, Di Giulio RT. 2008. Nonadditive effects of pahs on early vertebrate development: Mechanisms and implications for risk assessment. Toxicol Sci. 105(1):5-23.
Billiard SM, Querbach K, Hodson PV. 1999. Toxicity of retene to early life stages of two freshwater fish species. Environmental Toxicology and Chemistry: An International Journal. 18(9):2070-2077.
Carney SA, Prasch AL, Heideman W, Peterson RE. 2006. Understanding dioxin developmental toxicity using the zebrafish model. Birth Defects Res A Clin Mol Teratol. 76(1):7-18.
Dempsey JL, Cui JY. 2017. Long non-coding rnas: A novel paradigm for toxicology. Toxicol Sci. 155(1):3-21.
Denison MS, Nagy SR. 2003. Activation of the aryl hydrocarbon receptor by structurally diverse exogenous and endogenous chemicals. Annu Rev Pharmacol Toxicol. 43:309-334.
Doering J, Hecker M, Villeneuve D, Zhang X. 2019. Adverse outcome pathway on aryl hydrocarbon receptor activation leading to early life stage mortality, via increased cox-2.
Doering JA, Giesy JP, Wiseman S, Hecker M. 2013. Predicting the sensitivity of fishes to dioxin-like compounds: Possible role of the aryl hydrocarbon receptor (ahr) ligand binding domain. Environ Sci Pollut Res Int. 20(3):1219-1224.
Doering JA, Tang S, Peng H, Eisner BK, Sun J, Giesy JP, Wiseman S, Hecker M. 2016. High conservation in transcriptomic and proteomic response of white sturgeon to equipotent concentrations of 2, 3, 7, 8-tcdd, pcb 77, and benzo [a] pyrene. Environmental Science & Technology. 50(9):4826-4835.
Doering JA, Wiseman S, Giesy JP, Hecker M. 2018. A cross-species quantitative adverse outcome pathway for activation of the aryl hydrocarbon receptor leading to early life stage mortality in birds and fishes. Environ Sci Technol. 52(13):7524-7533.
Elonen GE, Spehar RL, Holcombe GW, Johnson RD, Fernandez JD, Erickson RJ, Tietge JE, Cook PM. 1998. Comparative toxicity of 2, 3, 7, 8‐tetrachlorodibenzo‐p‐dioxin to seven freshwater fish species during early life‐stage development. Environmental Toxicology and Chemistry: An International Journal. 17(3):472-483.
Esteban J, Sánchez-Pérez I, Hamscher G, Miettinen HM, Korkalainen M, Viluksela M, Pohjanvirta R, Håkansson H. 2021. Role of aryl hydrocarbon receptor (ahr) in overall retinoid metabolism: Response comparisons to 2, 3, 7, 8-tetrachlorodibenzo-p-dioxin (tcdd) exposure between wild-type and ahr knockout mice. Reproductive Toxicology. 101:33-49.
Fernandez-Salguero PM, Hilbert DM, Rudikoff S, Ward JM, Gonzalez FJ. 1996. Aryl-hydrocarbon receptor-deficient mice are resistant to 2,3,7,8-tetrachlorodibenzo-p-dioxin-induced toxicity. Toxicol Appl Pharmacol. 140(1):173-179.
Fujii-Kuriyama Y, Kawajiri K. 2010. Molecular mechanisms of the physiological functions of the aryl hydrocarbon (dioxin) receptor, a multifunctional regulator that senses and responds to environmental stimuli. Proc Jpn Acad Ser B Phys Biol Sci. 86(1):40-53.
Garcia GR, Bugel SM, Truong L, Spagnoli S, Tanguay RL. 2018a. Ahr2 required for normal behavioral responses and proper development of the skeletal and reproductive systems in zebrafish. PLoS One. 13(3):e0193484.
Garcia GR, Goodale BC, Wiley MW, La Du JK, Hendrix DA, Tanguay RL. 2017. In vivo characterization of an ahr-dependent long noncoding rna required for proper sox9b expression. Mol Pharmacol. 91(6):609-619.
Garcia GR, Shankar P, Dunham CL, Garcia A, La Du JK, Truong L, Tilton SC, Tanguay RL. 2018b. Signaling events downstream of ahr activation that contribute to toxic responses: The functional role of an ahr-dependent long noncoding rna (slincr) using the zebrafish model. Environ Health Perspect. 126(11):117002.
Garside VC, Cullum R, Alder O, Lu DY, Vander Werff R, Bilenky M, Zhao Y, Jones SJ, Marra MA, Underhill TM et al. 2015. Sox9 modulates the expression of key transcription factors required for heart valve development. Development. 142(24):4340-4350.
Gawdzik JC, Yue MS, Martin NR, Elemans LMH, Lanham KA, Heideman W, Rezendes R, Baker TR, Taylor MR, Plavicki JS. 2018. Sox9b is required in cardiomyocytes for cardiac morphogenesis and function. Sci Rep. 8(1):13906.
Geier MC, Chlebowski AC, Truong L, Massey Simonich SL, Anderson KA, Tanguay RL. 2018. Comparative developmental toxicity of a comprehensive suite of polycyclic aromatic hydrocarbons. Arch Toxicol. 92(2):571-586.
Gong L, Wang C, Xie H, Gao J, Li T, Qi S, Wang B, Wang J. 2022. Identification of a novel heterozygous sox9 variant in a chinese family with congenital heart disease. Mol Genet Genomic Med. 10(5):e1909.
Goodale BC, La Du J, Tilton SC, Sullivan CM, Bisson WH, Waters KM, Tanguay RL. 2015. Ligand-specific transcriptional mechanisms underlie aryl hydrocarbon receptor-mediated developmental toxicity of oxygenated pahs. Toxicol Sci. 147(2):397-411.
Hahn ME, Karchner SI, Merson RR. 2017. Diversity as opportunity: Insights from 600 million years of ahr evolution. Curr Opin Toxicol. 2:58-71.
Hansen DA, Esakky P, Drury A, Lamb L, Moley KH. 2014. The aryl hydrocarbon receptor is important for proper seminiferous tubule architecture and sperm development in mice. Biol Reprod. 90(1):8.
Harrill JA, Layko D, Nyska A, Hukkanen RR, Manno RA, Grassetti A, Lawson M, Martin G, Budinsky RA, Rowlands JC et al. 2016. Aryl hydrocarbon receptor knockout rats are insensitive to the pathological effects of repeated oral exposure to 2,3,7,8-tetrachlorodibenzo-p-dioxin. J Appl Toxicol. 36(6):802-814.
Heid SE, Walker MK, Swanson HI. 2001. Correlation of cardiotoxicity mediated by halogenated aromatic hydrocarbons to aryl hydrocarbon receptor activation. Toxicol Sci. 61(1):187-196.
Henry TR, Spitsbergen JM, Hornung MW, Abnet CC, Peterson RE. 1997. Early life stage toxicity of 2,3,7,8-tetrachlorodibenzo-p-dioxin in zebrafish (danio rerio). Toxicol Appl Pharmacol. 142(1):56-68.
Hernandez-Ochoa I, Karman BN, Flaws JA. 2009. The role of the aryl hydrocarbon receptor in the female reproductive system. Biochem Pharmacol. 77(4):547-559.
Hofsteen P, Plavicki J, Johnson SD, Peterson RE, Heideman W. 2013. Sox9b is required for epicardium formation and plays a role in tcdd-induced heart malformation in zebrafish. Mol Pharmacol. 84(3):353-360.
Karchner SI, Franks DG, Kennedy SW, Hahn ME. 2006. The molecular basis for differential dioxin sensitivity in birds: Role of the aryl hydrocarbon receptor. Proc Natl Acad Sci U S A. 103(16):6252-6257.
Knapen D, Angrish MM, Fortin MC, Katsiadaki I, Leonard M, Margiotta-Casaluci L, Munn S, O'Brien JM, Pollesch N, Smith LC et al. 2018. Adverse outcome pathway networks i: Development and applications. Environ Toxicol Chem. 37(6):1723-1733.
Kopf PG, Walker MK. 2009. Overview of developmental heart defects by dioxins, pcbs, and pesticides. J Environ Sci Health C Environ Carcinog Ecotoxicol Rev. 27(4):276-285.
Larigot L, Juricek L, Dairou J, Coumoul X. 2018. Ahr signaling pathways and regulatory functions. Biochim Open. 7:1-9.
Larsson M, Fraccalvieri D, Andersson CD, Bonati L, Linusson A, Andersson PL. 2018. Identification of potential aryl hydrocarbon receptor ligands by virtual screening of industrial chemicals. Environ Sci Pollut Res Int. 25(3):2436-2449.
Lee YH, Saint-Jeannet JP. 2011. Sox9 function in craniofacial development and disease. Genesis. 49(4):200-208.
Lefebvre V, Dvir-Ginzberg M. 2017. Sox9 and the many facets of its regulation in the chondrocyte lineage. Connect Tissue Res. 58(1):2-14.
Li M, Wang X, Zhu J, Zhu S, Hu X, Zhu C, Guo X, Yu Z, Han S. 2014. Toxic effects of polychlorinated biphenyls on cardiac development in zebrafish. Mol Biol Rep. 41(12):7973-7983.
Lincoln J, Kist R, Scherer G, Yutzey KE. 2007. Sox9 is required for precursor cell expansion and extracellular matrix organization during mouse heart valve development. Developmental Biology. 305(1):120-132.
Lo R, Matthews J. 2012. High-resolution genome-wide mapping of ahr and arnt binding sites by chip-seq. Toxicol Sci. 130(2):349-361.
Mattick JS, Amaral PP, Carninci P, Carpenter S, Chang HY, Chen L-L, Chen R, Dean C, Dinger ME, Fitzgerald KA et al. 2023. Long non-coding rnas: Definitions, functions, challenges and recommendations. Nature Reviews Molecular Cell Biology.
Nguyen LP, Bradfield CA. 2008. The search for endogenous activators of the aryl hydrocarbon receptor. Chem Res Toxicol. 21(1):102-116.
Olufsen M, Arukwe A. 2011. Developmental effects related to angiogenesis and osteogenic differentiation in salmon larvae continuously exposed to dioxin-like 3,3',4,4'-tetrachlorobiphenyl (congener 77). Aquat Toxicol. 105(3-4):669-680.
Panda M, Tripathi SK, Biswal BK. 2021. Sox9: An emerging driving factor from cancer progression to drug resistance. Biochim Biophys Acta Rev Cancer. 1875(2):188517.
Prasch AL, Heideman W, Peterson RE. 2004. Arnt2 is not required for tcdd developmental toxicity in zebrafish. Toxicol Sci. 82(1):250-258.
Safe S, Lee SO, Jin UH. 2013. Role of the aryl hydrocarbon receptor in carcinogenesis and potential as a drug target. Toxicol Sci. 135(1):1-16.
Sanchez-Castro M, Gordon CT, Petit F, Nord AS, Callier P, Andrieux J, Guerin P, Pichon O, David A, Abadie V et al. 2013. Congenital heart defects in patients with deletions upstream of sox9. Hum Mutat. 34(12):1628-1631.
Sondermann NC, Faßbender S, Hartung F, Hätälä AM, Rolfes KM, Vogel CFA, Haarmann-Stemmann T. 2023. Functions of the aryl hydrocarbon receptor (ahr) beyond the canonical ahr/arnt signaling pathway. Biochemical Pharmacology. 208:115371.
Statello L, Guo CJ, Chen LL, Huarte M. 2021. Gene regulation by long non-coding rnas and its biological functions. Nat Rev Mol Cell Biol. 22(2):96-118.
Stevens EA, Mezrich JD, Bradfield CA. 2009. The aryl hydrocarbon receptor: A perspective on potential roles in the immune system. Immunology. 127(3):299-311.
Svingen T, Villeneuve DL, Knapen D, Panagiotou EM, Draskau MK, Damdimopoulou P, O'Brien JM. 2021. A pragmatic approach to adverse outcome pathway development and evaluation. Toxicol Sci. 184(2):183-190.
Van den Berg M, Birnbaum L, Bosveld ATC, Brunstrom B, Cook P, Feeley M, Giesy JP, Hanberg A, Hasegawa R, Kennedy SW et al. 1998. Toxic equivalency factors (tefs) for pcbs, pcdds, pcdfs for humans and wildlife. Environ Health Persp. 106(12):775-792.
Villeneuve DL, Crump D, Garcia-Reyero N, Hecker M, Hutchinson TH, LaLone CA, Landesmann B, Lettieri T, Munn S, Nepelska M et al. 2014. Adverse outcome pathway (aop) development i: Strategies and principles. Toxicological Sciences. 142(2):312-320.
Wright EJ, De Castro KP, Joshi AD, Elferink CJ. 2017. Canonical and non-canonical aryl hydrocarbon receptor signaling pathways. Curr Opin Toxicol. 2:87-92.
Xiong KM, Peterson RE, Heideman W. 2008. Aryl hydrocarbon receptor-mediated down-regulation of sox9b causes jaw malformation in zebrafish embryos. Mol Pharmacol. 74(6):1544-1553.
Zhang N. 2011. The role of endogenous aryl hydrocarbon receptor signaling in cardiovascular physiology. J Cardiovasc Dis Res. 2(2):91-95.